Organism: Staphylococcus aureus (strain USA300 / TCH1516)

Sub-pathway: sn-glycerol 3-phosphate from glycerol
Step 1 of 1: Glycerol kinase, gene glpK (USA300HOU_1231), UniProt A8Z1X0, EC 2.7.1.30
  glycerol + ATP = sn-glycerol 3-phosphate + ADP + H(+) [RHEA:21644]
  Regulation: Activated by phosphorylation and inhibited by fructose 1,6-bisphosphate (FBP).
  Evidence for the pathway: by sequence model

Pathway: glycerol degradation via glycerol kinase pathway (polyol metabolism) in Staphylococcus aureus (strain USA300 / TCH1516).
